Plaunotol (cpd19136) in ModelSEED biochemistry

formula C20H34O2, charge 0, mass 306.0; SMILES CC(C)=CCC/C(C)=C/CC/C(=C/CC/C(C)=C/CO)CO; InChIKey SUWYPNNPLSRNPS-UNTSEYQFSA-N

Synonyms: (2Z,6E)-2-[(3E)-4,8-dimethylnona-3,7-dien-1-yl]-6-methylocta-2,6-diene-1,8-diol; (E,Z,E)-7-Hydroxymethyl-3,11,15-trimethyl-2,6,10,14-hexadecatetraen-1-ol; 18-Hydroxygeranylgeraniol; 18-hydroxygeranylgeraniol; Kelnac; Plaunotolum

KEGG C13273; MetaCyc CPD-11423; ChEBI 32023

Formed in:
- NADPH + O2 + H+ + Geranylgeraniol => H2O + NADP + Plaunotol (rxn15986, EC 1.14.13.110)
- O2 + Geranylgeraniol + Reduced flavin <=> H2O + H+ + Flavin + Plaunotol (rxn40499, EC 1.14.14.146)
- O2 + Geranylgeraniol + reduced [NADPH--hemoprotein reductase] <=> H2O + H+ + Plaunotol + oxidized [NADPH--hemoprotein reductase] (rxn49754)